MNXR109064: dihydrochelirubine:oxygen oxidoreductase

Reaction: dihydrochelirubine + H(+) + O2 = chelirubine + H2O2
Mass and charge balanced.
EC numbers: 1.5.3.12 (dihydrobenzophenanthridine oxidase)

The same reaction in each source database:
- KEGG R04706 (dihydrochelirubine:oxygen oxidoreductase): Dihydrochelirubine + Oxygen + H+ <=> Chelirubine + Hydrogen peroxide
- MetaCyc RXN-9275: H+ + dihydrochelirubine + dioxygen => chelirubine + hydrogen peroxide
- Rhea 18573: dihydrochelirubine + O2 + H(+) = chelirubine + H2O2
- ModelSEED rxn03220 (Dihydrochelirubine:oxygen oxidoreductase; R04706; dihydrobenzophenanthridine oxidase; dihydrobenzophenanthridine:oxygen oxidoreductase): O2 + H+ + Dihydrochelirubine = H2O2 + Chelirubine
